MNXR158302: HMR 0303

Reaction: H(+) [side 1] + ADP [side 1] + 8,11-Eicosadienoic acid [side 2] + phosphate [side 1] = ATP [side 1] + 8,11-Eicosadienoic acid [side 1] + H2O [side 1]
Mass and charge balanced. Transport between compartments.
Compounds:
- H(+) (MNXM1; mnx:PROTON), H, charge 1, SMILES [H+]
- ADP (MNXM40333; chebi:456216), C10H12N5O10P2, charge -3, SMILES NC1=NC=NC2=C1N=CN2[C@@H]1O[C@H](COP(=O)([O-])OP(=O)([O-])[O-])[C@@H](O)[C@H]1O
- 8,11-Eicosadienoic acid (MNXM489476; chebi:180356), C20H36O2, charge 0, SMILES CCCCCCCC/C=C/C/C=C/CCCCCCC(=O)O
- phosphate (MNXM9; chebi:43474), HO4P, charge -2, SMILES [H]OP(=O)([O-])[O-]
- ATP (MNXM3; chebi:30616), C10H12N5O13P3, charge -4, SMILES NC1=NC=NC2=C1N=CN2[C@@H]1O[C@H](COP(=O)([O-])OP(=O)([O-])OP(=O)([O-])[O-])[C@@H](O)[C@H]1O
- H2O (WATER; mnx:WATER), H2O, charge 0, SMILES [H]O[H]

The same reaction in each source database:
- BiGG HMR_0303 (HMR 0303): ADP C10H12N5O10P2 [cytosol] + H+ [cytosol] + Phosphate [cytosol] + 8Z,11Z-Eicosadienoic Acid [extracellular] = ATP C10H12N5O13P3 [cytosol] + H2O H2O [cytosol] + 8Z,11Z-Eicosadienoic Acid [cytosol]
- VMH HMR_0303: Water [cytosol] + ATP [cytosol] + 8Z,11Z-Eicosadienoic Acid [cytosol] => h [cytosol] + ADP [cytosol] + hydrogenphosphate [cytosol] + 8Z,11Z-Eicosadienoic Acid [extracellular]
